Pathway: glyoxylate cycle
Organism: Geobacillus thermodenitrificans (strain NG80-2)

Class: Carbohydrate metabolism

Sub-pathway: (S)-malate from isocitrate
Step 2 of 2: Malate synthase G, gene glcB (GTNG_1384), UniProt A4IN50, EC 2.3.3.9
  glyoxylate + acetyl-CoA + H2O = (S)-malate + CoA + H(+) [RHEA:18181]
  Cofactors: Mg(2+)
  Location: Cytoplasm
  Function: Involved in the glycolate utilization. Catalyzes the condensation and subsequent hydrolysis of acetyl-coenzyme A (acetyl-CoA) and glyoxylate to form malate and CoA.
  Evidence for the pathway: by sequence model
